Organism: Salmonella paratyphi B (strain ATCC BAA-1250 / SPB7)

Sub-pathway: (S)-tetrahydrodipicolinate from L-aspartate
Step 4 of 4: 4-hydroxy-tetrahydrodipicolinate reductase, gene dapB (SPAB_00076), UniProt A9MYI6, EC 1.17.1.8
  (S)-2,3,4,5-tetrahydrodipicolinate + NAD(+) + H2O = (2S,4S)-4-hydroxy-2,3,4,5-tetrahydrodipicolinate + NADH + H(+) [RHEA:35323]
  (S)-2,3,4,5-tetrahydrodipicolinate + NADP(+) + H2O = (2S,4S)-4-hydroxy-2,3,4,5-tetrahydrodipicolinate + NADPH + H(+) [RHEA:35331]
  Location: Cytoplasm
  Function: Catalyzes the conversion of 4-hydroxy-tetrahydrodipicolinate (HTPA) to tetrahydrodipicolinate.
  Evidence for the pathway: by sequence model

Sub-pathway: LL-2,6-diaminopimelate from (S)-tetrahydrodipicolinate (succinylase route)
Step 1 of 3: 2,3,4,5-tetrahydropyridine-2,6-dicarboxylate N-succinyltransferase, gene dapD (SPAB_00272), UniProt A9N0R2, EC 2.3.1.117
  (S)-2,3,4,5-tetrahydrodipicolinate + succinyl-CoA + H2O = (S)-2-succinylamino-6-oxoheptanedioate + CoA [RHEA:17325]
  Location: Cytoplasm
  Evidence for the pathway: by sequence model
Step 3 of 3: Succinyl-diaminopimelate desuccinylase, gene dapE (SPAB_00466), UniProt A9N2Z9, EC 3.5.1.18
  N-succinyl-(2S,6S)-2,6-diaminopimelate + H2O = (2S,6S)-2,6-diaminopimelate + succinate [RHEA:22608]
  Cofactors: Zn(2+), Co(2+)
  Evidence for the pathway: by sequence model

Sub-pathway: DL-2,6-diaminopimelate from LL-2,6-diaminopimelate
Step 1 of 1: Diaminopimelate epimerase, gene dapF (SPAB_04899), UniProt A9MY70, EC 5.1.1.7
  (2S,6S)-2,6-diaminopimelate = meso-2,6-diaminopimelate [RHEA:15393]
  Location: Cytoplasm
  Evidence for the pathway: by sequence model

Pathway: L-lysine biosynthesis via DAP pathway (amino-acid biosynthesis) in Salmonella paratyphi B (strain ATCC BAA-1250 / SPB7).
